YJU2 (Homo sapiens): relations recorded in Comparative Toxicogenomics Database
Pathway Commons computed the links between genes from records about chemicals. Many just mean that two genes share a chemical or a treatment in the cited papers.

YJU2 has its state changed by AQP7 [PMID 11972053, 32406909]; AQP9 [PMID 11972053, 19341753, 32406909]; AS3MT [PMID 28537708, 32406909]; CTSL [PMID 23968587, 32406909]; GSTO1 [PMID 16930657, 32406909]; PNP [PMID 12928150, 19248796, 32406909]; SLCO1B1 [PMID 16479312, 32406909].
YJU2 is affected by Arsenic [PMID 25304211]; Copper [PMID 24690739]; N(alpha)-methyl-L-tryptophan [PMID 31054353]; arsenite(3-) [PMID 32406909]; atrazine [PMID 22378314, 31315571]; bis(2-chloroethyl) sulfide [PMID 19845377]; bisphenol A [PMID 31601247]; cadmium atom [PMID 35301059]; copper(II) sulfate [PMID 19549813, 19789285]; coumarin [PMID 35688186]; disulfiram [PMID 24690739]; doxorubicin [PMID 29803840]; fulvestrant [PMID 31601247]; ivermectin [PMID 32959892]; sunitinib [PMID 31533062]; valproic acid [PMID 25979313].
YJU2 is in a complex with G3BP1.